Squalene monooxygenase (ERG1, YGR175C, UniProt P32476); also called Squalene epoxidase, SE

Organism: Saccharomyces cerevisiae S288C
EC: 1.14.14.17
Location: Microsome membrane; Multi-pass membrane protein. Endoplasmic reticulum membrane; Multi-pass membrane protein
General function: Involved in oxidoreductase activity
Specific function: Catalyzes the first oxygenation step in sterol biosynthesis and is suggested to be one of the rate-limiting enzymes in this pathway

Reactions:
squalene + oxygen + NADPH => (S)-2,3-epoxysqualene + water + NADP

Pathways:
Cholesterol biosynthesis and metabolism CE(10:0) (PW002545); Cholesterol biosynthesis and metabolism CE(12:0) (PW002548); Cholesterol biosynthesis and metabolism CE(14:0) (PW002544); Cholesterol biosynthesis and metabolism CE(16:0) (PW002550); Cholesterol biosynthesis and metabolism CE(18:0) (PW002551); Steroid biosynthesis (ec00100)

Metabolites:
NAD; NADH; NAD(+); NADPH; NADP; (S)-2,3-epoxysqualene; squalene; hydron; water; oxygen

Gene Ontology:
Component: cell part; membrane part; intrinsic to membrane; integral to membrane
Function: monooxygenase activity; squalene monooxygenase activity; catalytic activity; binding; nucleoside binding; purine nucleoside binding; adenyl nucleotide binding; FAD or FADH2 binding; oxidoreductase activity
Process: metabolic process; oxidation reduction

References:
PMID 1743514, PMID 9169869, PMID 14562106, PMID 12872131, PMID 14557538, PMID 15995173, PMID 16847258